Caption: Schematic diagram of GA metabolism and signaling pathways in rice. Bioactive GAs are shown in black rectangles. For each step in the metabolic pathway, the reaction is highlighted in color. GA7 (13-nonhydroxy GA3) is biosynthesized from GA9 in a similar pathway to the synthesis of GA3 from GA20, but it is not shown here. EUI is a P450 designated as CYP714D1 that preferentially epoxidizes the 16,17-double bond of non-13-hydroxylated GAs, including GA4, GA9, and GA12, to deactivate them, and only the reaction on GA4 is shown here. Bioactive GAs are perceived by the soluble GA receptor GID1 (). SLR1, a DELLA protein, acts as a negative regulator of the GA responses (). SLR1 within the GA-GID1-SLR1 complex is degraded through the SCFGID2 complex, resulting in GA responses (; ). Apart from these signaling factors, the α-subunit of the heterotrimeric G protein (Gα) is suggested to function as a positive regulator of GA signaling (). GGDP, Geranylgeranyl diphosphate.
Paper: Heterosis in Rice Seedlings: Its Relationship to Gibberellin Content and Expression of Gibberellin Metabolism and Signaling Genes. Ma (马谦) Qian, et al. Plant Physiol. 2011 Aug;156(4):1905-1920. PMC3149939, F1
Pathway figure: Schematic diagram of GA metabolism and signaling pathways in rice
